MNXR109352: biotinyl-5'-AMP:apo-[carboxylase] ligase (AMP-forming)

Reaction: biotinyl-5'-AMP (MNXM1104306) + Apo-[carboxylase] (MNXM729232) = H(+) (MNXM1) + AMP (MNXM728294) + Holo-[carboxylase] (MNXM96075)
Mass and charge balanced.
Compounds:
- biotinyl-5'-AMP (MNXM1104306; chebi:62414), C20H27N7O9PS, charge -1, SMILES NC1=NC=NC2=C1N=CN2[C@@H]1O[C@H](COP(=O)([O-])OC(=O)CCCC[C@@H]2SC[C@@H]3NC(=O)N[C@@H]32)[C@@H](O)[C@H]1O
- Apo-[carboxylase] (MNXM729232; keggC:C06249), C7H13N3O2*2, charge 0, SMILES [*]NC(=O)[C@H](CCCCN)NC([*])=O
- H(+) (MNXM1; mnx:PROTON), H, charge 1, SMILES [H+]
- AMP (MNXM728294; chebi:456215), C10H12N5O7P, charge -2, SMILES NC1=NC=NC2=C1N=CN2[C@@H]1O[C@H](COP(=O)([O-])[O-])[C@@H](O)[C@H]1O
- Holo-[carboxylase] (MNXM96075; keggC:C06250), C17H27N5O4S*2, charge 0, SMILES [*]NC(=O)[C@H](CCCCNC(=O)CCCC[C@@H]1SCC2NC(=O)NC21)NC([*])=O
EC numbers: 6.3.4.10 (biotin--[propionyl-CoA-carboxylase (ATP-hydrolyzing)] ligase); 6.3.4.11 (biotin--[methylcrotonoyl-CoA-carboxylase] ligase); 6.3.4.15 (biotin--[biotin carboxyl-carrier protein] ligase); 6.3.4.9 (biotin--[methylmalonyl-CoA-carboxytransferase] ligase)

The same reaction in each source database:
- KEGG R05145 (biotinyl-5'-AMP:apo-[carboxylase] ligase (AMP-forming)): Biotinyl-5'-AMP + Apo-[carboxylase] <=> AMP + Holo-[carboxylase]
